Caption: Inter-domain communications occur among host-gene expression, host miRNA expression, and host gut microbiome. Different miRNA species regulate host gene expression via complementary binding to host mRNA, and the gut microbiome regulates host miRNA expression via MyD88-dependent pathway or microbiome-derived metabolites. Alternatively, the host influences the gut microbiota by releasing host miRNAs in extracellular vesicles, taking up microbes, and altering the gut microbiome.
Paper: Interaction of Gut Microbiome and Host microRNAs with the Occurrence of Colorectal and Breast Cancer and Their Impact on Patient Immunity. Sumadee De Silva, et al. Onco Targets Ther. 2021;14:5115-5129. PMC8548058, F1
Pathway figure: Interaction of Gut Microbiome and Host microRNAs with the Occurrence of Colorectal and Breast Cancer and Their Impact on Patient Immunity
